Relations of Homo sapiens PPM1B in Comparative Toxicogenomics Database, through Pathway Commons
This database curates links between chemicals and genes. Its gene-to-gene pairs are inferred by rule, often only because both genes are linked to the same chemical, so the cited papers may not show a direct effect.

PPM1B has its expression controlled by FGF2 [PMID 37664457]; INS [PMID 28628672].
PPM1B is affected by 2-methylcholine [PMID 21179406]; 3-isobutyl-1-methyl-7H-xanthine [PMID 28628672]; CGP 52608 [PMID 28238834]; Copper [PMID 30911355]; N(alpha)-methyl-L-tryptophan [PMID 31054353]; Resveratrol [PMID 23557933]; acrolein [PMID 32699268]; aflatoxin B1 [PMID 22100608, 30157460]; all-trans-retinoic acid [PMID 21934132]; alpha-pinene [PMID 32699268]; amiodarone [PMID 19774075]; aristolochic acid A [PMID 33212167]; benzo[a]pyrene diol epoxide I [PMID 19150397]; benzo[e]pyrene [PMID 30157460]; bisphenol A [PMID 25047013, 25181051, 28628672, 37567409]; bisphenol F [PMID 31601247]; carbamazepine [PMID 25979313]; chelator [PMID 30911355]; cisplatin [PMID 21858171, 27392435]; cobalt dichloride [PMID 19376846, 24386269]; copper(II) sulfate [PMID 19549813]; dexamethasone [PMID 25047013, 28628672]; ethanol [PMID 29432896]; fulvestrant [PMID 31601247]; indometacin [PMID 28628672].
PPM1B is affected by iron dichloride [PMID 35984750]; isotretinoin [PMID 20436886]; ivermectin [PMID 32959892]; methapyrilene [PMID 30157460]; methyl methanesulfonate [PMID 23649840]; methylparaben [PMID 31745603]; ozone [PMID 32699268]; paracetamol [PMID 21420995, 33387578]; piroxicam [PMID 21858171]; selenomethionine [PMID 17222674]; sodium arsenite [PMID 29301061]; sunitinib [PMID 31533062]; trichostatin A [PMID 28542535]; urethane [PMID 28818685]; valproic acid [PMID 17292431, 25979313, 29154799]; volatile organic compound [PMID 32699268].
PPM1B is in a complex with RORA.